HAP3 (SGD:S000000117)
GO-CAM causal activity model. Organism: Saccharomyces cerevisiae S288C.

Annotated activities:
- HAP3 acts in regulation of cellular respiration [mutant phenotype: PMID 2182199]
- HAP3 acts in positive regulation of transcription by RNA polymerase II [direct assay: PMID 2832951]
Other statements:
- HAP3 (contributes to DNA-binding transcription activator activity, RNA polymerase II-specific) [direct assay: PMID 2832951]
- HAP3 (contributes to RNA polymerase II cis-regulatory region sequence-specific DNA binding) [direct assay: PMID 7828851]
- HAP3 (part of CCAAT-binding factor complex) [direct assay: PMID 2832951]